Reaction: NADH + H+ + 1-Chloro-2,4-dinitrobenzene <-> NAD+ + Reduced 2,4,6-trinitrotoluene (SABIO-RK)

Arabidopsis thaliana: monodehydroascorbate reductase (NADH) (EC 1.6.5.4).
  1-Chloro-2,4-dinitrobenzene + NADH + H+ => NAD+ + Reduced 2,4,6-trinitrotoluene; rate law Michaelis-Menten; recombinant; pH 7.6; concentration(NADH) 0.0001 M, Vmax 0.016 ± 6.167e-05 mol s^-1 g^-1, concentration(unknown compound) 0.128 mg/ml, concentration(1-Chloro-2,4-dinitrobenzene) 0.0001 to 0.005 M, Km(1-Chloro-2,4-dinitrobenzene) 0.001254 ± 0.000134 M